Caption: atRA activates ERK2 nongenomically, which in turns phosphorylates TR2 at Thr-210. This facilitates its recruitment to HDAC3 that shuttles TR2 to PML NBs for subsequent SUMOylation. Two major outstanding questions in this signaling pathway are pointed out with question marks.
Paper: HDAC3 as a Molecular Chaperone for Shuttling Phosphorylated TR2 to PML: A Novel Deacetylase Activity-Independent Function of HDAC3. Pawan Gupta, et al. PLoS One. 2009;4(2):e4363. PMC2634961, F4
Pathway figure: HDAC3 as a Molecular Chaperone for Shuttling Phosphorylated TR2 to PML: A Novel Deacetylase Activity-Independent Function of HDAC3
